Relations of Homo sapiens MIR151A in Comparative Toxicogenomics Database, through Pathway Commons
Pathway Commons computed the links between genes from records about chemicals. Many just mean that two genes share a chemical or a treatment in the cited papers.

MIR151A has its expression controlled by TP73 [PMID 21245298].
MIR151A is affected by Mercury [PMID 26252056]; arsenite(3-) [PMID 22728250]; formaldehyde [PMID 21147603]; hydrogen peroxide [PMID 26339600]; paracetamol [PMID 26489516]; progesterone [PMID 30328349]; sirolimus; sodium arsenite [PMID 29207610]; valproic acid [PMID 29154799].